Regulon: NrdR regulon
Species: Hyphomonas neptunium ATCC 15444
Database: RegPrecise 3
Biological process: Deoxyribonucleotide biosynthesis
Effector: Deoxyribonucleotides
Regulator family: NrdR
Regulator locus tag: HNE_2059
Regulog: NrdR - Rhodobacterales
Regulator type: Transcription factor
Regulation mode: repressor
Size: 2 genes in 2 operons
Method: comparative genomics reconstruction; positions are relative to the first gene's start codon

Regulated operons:
Operon nrdA
  Site: ACACTATATCTTGTGT at -182 (score 5.4)
  nrdA (HNE_0869): Ribonucleotide reductase of class Ia (aerobic), alpha subunit (EC 1.17.4.1)
Operon nrdB
  Site: GCACTATATGTGGTGT at -80 (score 5.4)
  nrdB (HNE_0373): Ribonucleotide reductase of class Ia (aerobic), beta subunit (EC 1.17.4.1)
